One subsystem of iECABU_c1320, a genome-scale metabolic model of Escherichia coli ABU 83972: 37 reactions and 28 genes.

- H2O + Two disacharide linked murein units, tripeptide crosslinked tripeptide (A2pm->A2pm) (middle of chain) -> Two linked disacharide tripeptide murein units (uncrosslinked, middle of chain) in the periplasm. Murein L,D-endopeptidase (murein3px3p) (periplasm), no gene assigned. MetaNetX MNXR143242.
- Two linked disacharide tripeptide murein units (uncrosslinked, middle of chain) -> 2 N-Acetyl-D-glucosamine(anhydrous)N-Acetylmuramyl-tripeptide in the periplasm. Murein lytic transglycosylase (murein3p3p) (periplasm), encoded by mltE or mltC or yfhD or slt or mltA or mltB. MetaNetX MNXR143247.
- N-Acetyl-D-glucosamine(anhydrous)N-Acetylmuramyl-tripeptide + H2O -> L-alanine-D-glutamate-meso-2,6-diaminoheptanedioate + N-Acetyl-D-glucosamine(anhydrous)N-Acetylmuramic acid in the periplasm. N-Acetyl-D-glucosamine(anhydrous)N-Acetylmuramyl-tripeptide amidase (periplasm), encoded by amiA or amiC or amiB. MetaNetX MNXR95543.
- L-alanine-D-glutamate-meso-2,6-diaminoheptanedioate [periplasm] + ATP [cytosol] + H2O [cytosol] -> L-alanine-D-glutamate-meso-2,6-diaminoheptanedioate [cytosol] + ADP [cytosol] + H+ [cytosol] + Phosphate [cytosol]. Tripeptide (LalaDgluMdap) transport via ABC system (periplasm), encoded by mppA and oppB and oppC and oppD and oppF. MetaNetX MNXR94970.
- L-alanine-D-glutamate-meso-2,6-diaminoheptanedioate + H2O -> Meso-2,6-Diaminoheptanedioate + L-alanine-D-glutamate in the cytosol. L-alanyl-gamma-D-glutamyl-meso-diaminopimelate hydrolase, encoded by ycjI. MetaNetX MNXR101002.
- L-alanine-D-glutamate <-> L-alanine-L-glutamate in the cytosol. L-alanyl-gamma-glutamate epimerase (EC 5.1.1.20), encoded by ycjG. Rhea 28394, 28395; KEGG R10938; MetaNetX MNXR95690.
- L-alanine-L-glutamate + H2O -> L-Alanine + L-Glutamate in the cytosol. L-alanyl-gamma-L-glutamate peptidase (EC 3.4.13.18), encoded by pepD. Rhea 29336, 29337; MetaNetX MNXR101011.
- L-alanine-D-glutamate-meso-2,6-diaminoheptanedioate + ATP + UDP-N-acetylmuramate -> ADP + H+ + Phosphate + UDP-N-acetylmuramoyl-L-alanyl-D-gamma-glutamyl-meso-2,6-diaminopimelate in the cytosol. UDP-N-acetylmuramate:L-alanyl-gamma-D-glutamyl-meso-diaminopimelate ligase, encoded by mpl. MetaNetX MNXR143440.
- N-Acetyl-D-glucosamine(anhydrous)N-Acetylmuramic acid [periplasm] + H+ [periplasm] -> N-Acetyl-D-glucosamine(anhydrous)N-Acetylmuramic acid [cytosol] + H+ [cytosol]. GlcNAc-anhMurNAc transport in via proton symport (periplasm), encoded by ampG. MetaNetX MNXR95555.
- N-Acetyl-D-glucosamine(anhydrous)N-Acetylmuramic acid + H2O -> N-Acetyl-D-glucosamine + 1,6-anhydrous-N-Acetylmuramate in the cytosol. N-Acetyl-D-glucosamine(anhydrous)N-Acetylmuramyl beta -1,4-N-acetylglucosaminidase, encoded by nagZ. MetaNetX MNXR95550.
- N-Acetyl-D-glucosamine + ATP -> N-Acetyl-D-glucosamine 6-phosphate + ADP + H+ in the cytosol. N-acetylglucosamine kinase (EC 2.7.1.59), encoded by nagK. Rhea 17420, 17418; KEGG R01201; MetaNetX MNXR95249.
- 1,6-anhydrous-N-Acetylmuramate + ATP + H2O -> N-acetylmuramate 6-phosphate + ADP + H+ in the cytosol. 1,6-anhydrous-N-Acetylmuramate kinase, encoded by anmK. MetaNetX MNXR95840.
- N-Acetyl-D-glucosamine(anhydrous)N-Acetylmuramyl-tripeptide [periplasm] + H+ [periplasm] -> N-Acetyl-D-glucosamine(anhydrous)N-Acetylmuramyl-tripeptide [cytosol] + H+ [cytosol]. GlcNAc-anhMurNAc tripeptide transport in via proton symport (periplasm), encoded by ampG. MetaNetX MNXR95545.
- N-Acetyl-D-glucosamine(anhydrous)N-Acetylmuramyl-tripeptide + H2O -> L-alanine-D-glutamate-meso-2,6-diaminoheptanedioate + N-Acetyl-D-glucosamine(anhydrous)N-Acetylmuramic acid in the cytosol. N-Acetyl-D-glucosamine(anhydrous)N-Acetylmuramyl-tripeptide amidase, encoded by ampD. MetaNetX MNXR95543.
- N-Acetyl-D-glucosamine(anhydrous)N-Acetylmuramyl-tripeptide + H2O -> N-Acetyl-D-glucosamine + 1,6-anhydrous-N-Acetylmuramyl-tripeptide in the cytosol. N-Acetyl-D-glucosamine(anhydrous)N-Acetylmuramyl-tripeptide beta -1,4-N-acetylglucosaminidase, encoded by nagZ. MetaNetX MNXR95544.
- 1,6-anhydrous-N-Acetylmuramyl-tripeptide + H2O -> L-alanine-D-glutamate-meso-2,6-diaminoheptanedioate + 1,6-anhydrous-N-Acetylmuramate in the cytosol. Anhydrous-N-Acetylmuramyl-tripeptide amidase, encoded by ampD. MetaNetX MNXR95792.
- H2O + Two disacharide linked murein units, pentapeptide corsslinked tripeptide (A2pm->A2pm) (middle of chain) -> Two linked disacharide pentapeptide and tripeptide murein units (uncrosslinked, middle of chain) in the periplasm. Murein L,D-endopeptidase (murein5px3p) (periplasm), no gene assigned. MetaNetX MNXR143243.
- H2O + Two disacharide linked murein units, tripeptide crosslinked tetrapeptide (A2pm->D-ala) (middle of chain) -> Two linked disacharide tetrapeptide and tripeptide murein units (uncrosslinked, middle of chain) in the periplasm. Murein D,D-endopeptidase (murein3px4p) (periplasm), encoded by dacB or mepA or pbpG. MetaNetX MNXR101435.
- Two linked disacharide tetrapeptide and tripeptide murein units (uncrosslinked, middle of chain) -> N-Acetyl-D-glucosamine(anhydrous)N-Acetylmuramyl-tripeptide + N-Acetyl-D-glucosamine(anhydrous)N-Acetylmuramyl-tetrapeptide in the periplasm. Murein lytic transglycosylase (murein4p3p) (periplasm), encoded by mltE or yfhD or mltC or slt or mltA or mltB. MetaNetX MNXR143246.
- N-Acetyl-D-glucosamine(anhydrous)N-Acetylmuramyl-tetrapeptide + H2O -> L-alanine-D-glutamate-meso-2,6-diaminoheptanedioate-D-alanine + N-Acetyl-D-glucosamine(anhydrous)N-Acetylmuramic acid in the periplasm. N-Acetyl-D-glucosamine(anhydrous)N-Acetylmuramyl-tetrapeptide amidase (periplasm), encoded by amiA or amiC or amiB. MetaNetX MNXR95546.
- L-alanine-D-glutamate-meso-2,6-diaminoheptanedioate-D-alanine + H2O -> L-alanine-D-glutamate-meso-2,6-diaminoheptanedioate + D-Alanine in the periplasm. Tetrapeptide L,D-carboxypeptidase (periplasm), no gene assigned. MetaNetX MNXR95049.
- L-alanine-D-glutamate-meso-2,6-diaminoheptanedioate-D-alanine [periplasm] + ATP [cytosol] + H2O [cytosol] -> L-alanine-D-glutamate-meso-2,6-diaminoheptanedioate-D-alanine [cytosol] + ADP [cytosol] + H+ [cytosol] + Phosphate [cytosol]. Tetrapeptide (LalaDgluMdapDala) transport via ABC system (periplasm), encoded by oppA and oppB and oppC and oppD and oppF. MetaNetX MNXR95050.
- L-alanine-D-glutamate-meso-2,6-diaminoheptanedioate-D-alanine + H2O -> L-alanine-D-glutamate-meso-2,6-diaminoheptanedioate + D-Alanine in the cytosol. Tetrapeptide L,D-carboxypeptidase, encoded by ldcA. MetaNetX MNXR95049.
- L-alanine-D-glutamate-meso-2,6-diaminoheptanedioate-D-alanine + ATP + UDP-N-acetylmuramate -> ADP + H+ + Phosphate + UDP-N-acetylmuramoyl-L-alanyl-D-gamma-glutamyl-meso-2,6-diaminopimelate-D-alanine in the cytosol. UDP-N-acetylmuramate:L-alanyl-gamma-D-glutamyl-meso-diaminopimelate-D-alanine ligase, encoded by mpl. MetaNetX MNXR143441.
- H2O + UDP-N-acetylmuramoyl-L-alanyl-D-gamma-glutamyl-meso-2,6-diaminopimelate-D-alanine -> D-Alanine + UDP-N-acetylmuramoyl-L-alanyl-D-gamma-glutamyl-meso-2,6-diaminopimelate in the cytosol. UDP-N-acetylmuramoyl-L-alanyl-D-gamma-glutamyl-meso-2,6-diaminopimelate-D-alanine L,D-carboxypeptidase, encoded by ldcA. MetaNetX MNXR105116.
- N-Acetyl-D-glucosamine(anhydrous)N-Acetylmuramyl-tetrapeptide + H2O -> D-Alanine + N-Acetyl-D-glucosamine(anhydrous)N-Acetylmuramyl-tripeptide in the periplasm. N-Acetyl-D-glucosamine(anhydrous)N-Acetylmuramyl-tetrapeptide L,D-carboxypeptidase (periplasmic), no gene assigned. MetaNetX MNXR95547.
- N-Acetyl-D-glucosamine(anhydrous)N-Acetylmuramyl-tetrapeptide [periplasm] + H+ [periplasm] -> N-Acetyl-D-glucosamine(anhydrous)N-Acetylmuramyl-tetrapeptide [cytosol] + H+ [cytosol]. GlcNAc-anhMurNAc tetrapeptide transport in via proton symport (periplasm), encoded by ampG. MetaNetX MNXR95549.
- N-Acetyl-D-glucosamine(anhydrous)N-Acetylmuramyl-tetrapeptide + H2O -> L-alanine-D-glutamate-meso-2,6-diaminoheptanedioate-D-alanine + N-Acetyl-D-glucosamine(anhydrous)N-Acetylmuramic acid in the cytosol. N-Acetyl-D-glucosamine(anhydrous)N-Acetylmuramyl-tetrapeptide amidase, encoded by ampD. MetaNetX MNXR95546.
- N-Acetyl-D-glucosamine(anhydrous)N-Acetylmuramyl-tetrapeptide + H2O -> D-Alanine + N-Acetyl-D-glucosamine(anhydrous)N-Acetylmuramyl-tripeptide in the cytosol. N-Acetyl-D-glucosamine(anhydrous)N-Acetylmuramyl-tetrapeptide L,D-carboxypeptidase, encoded by ldcA. MetaNetX MNXR95547.
- N-Acetyl-D-glucosamine(anhydrous)N-Acetylmuramyl-tetrapeptide + H2O -> N-Acetyl-D-glucosamine + 1,6-anhydrous-N-Acetylmuramyl-tetrapeptide in the cytosol. N-Acetyl-D-glucosamine(anhydrous)N-Acetylmuramyl-tetrapeptide beta -1,4-N-acetylglucosaminidase, encoded by nagZ. MetaNetX MNXR95548.
- 1,6-anhydrous-N-Acetylmuramyl-tetrapeptide + H2O -> L-alanine-D-glutamate-meso-2,6-diaminoheptanedioate-D-alanine + 1,6-anhydrous-N-Acetylmuramate in the cytosol. Anhydrous-N-Acetylmuramyl-tetrapeptide amidase, encoded by ampD. MetaNetX MNXR95793.
- 1,6-anhydrous-N-Acetylmuramyl-tetrapeptide + H2O -> D-Alanine + 1,6-anhydrous-N-Acetylmuramyl-tripeptide in the cytosol. Anhydrous-N-Acetylmuramyl-tetrapeptide L,D-carboxypeptidase, encoded by ldcA. MetaNetX MNXR95794.
- H2O + Two disacharide linked murein units, pentapeptide crosslinked tetrapeptide (A2pm->D-ala) (middle of chain) -> Two linked disacharide pentapeptide and tetrapeptide murein units (uncrosslinked, middle of chain) in the periplasm. Murein D,D-endopeptidase (murein5px4p) (periplasm), encoded by dacB or mepA or pbpG. MetaNetX MNXR101436.
- H2O + Three disacharide linked murein units (tetrapeptide crosslinked tetrapeptide (A2pm->D-ala) & tetrapeptide corsslinked tetrapeptide (A2pm->D-ala)) (middle of chain) -> Three disacharide linked murein units (tetrapeptide crosslinked tetrapeptide (A2pm->D-ala), one uncrosslinked tetrapaptide) (middle of chain) in the periplasm. Murein D,D-endopeptidase (murein4px4px4p) (periplasm), encoded by dacB or mepA or pbpG. MetaNetX MNXR143211.
- Three disacharide linked murein units (tetrapeptide crosslinked tetrapeptide (A2pm->D-ala), one uncrosslinked tetrapaptide) (middle of chain) -> N-Acetyl-D-glucosamine(anhydrous)N-Acetylmuramyl-tetrapeptide + Two disacharide linked murein units, tetrapeptide corsslinked tetrapeptide (A2pm->D-ala) (middle of chain) in the periplasm. Murein lytic transglycosylase (murein4px4p4p) (periplasm), encoded by mltB or mltE or mltC or yfhD or slt or mltA. MetaNetX MNXR143248.
- H2O + Two disacharide linked murein units, tetrapeptide corsslinked tetrapeptide (A2pm->D-ala) (middle of chain) -> Two linked disacharide tetrapeptide murein units (uncrosslinked, middle of chain) in the periplasm. Murein D,D-endopeptidase (murein4px4p) (periplasm), encoded by dacB or mepA or pbpG. MetaNetX MNXR143210.
- Two linked disacharide tetrapeptide murein units (uncrosslinked, middle of chain) -> 2 N-Acetyl-D-glucosamine(anhydrous)N-Acetylmuramyl-tetrapeptide in the periplasm. Murein lytic transglycosylase (murein4p4p) (periplasm), encoded by yfhD or mltC or slt or mltA or mltB or mltE. MetaNetX MNXR143245.

Genes: mppA, oppB, oppC, oppD, oppF, ldcA, oppA, nagK, ycjG, ampD, amiA, amiC, amiB, nagZ, ampG, anmK, ycjI, pepD, dacB, mepA, pbpG, yfhD, mltC, slt, mltA, mltB, mltE, mpl

Subsystem: Murein Recycling